# D-Allose 6-phosphate
KEGG compound C02962

## Properties
* Formula: C6H13O9P
* Exact mass: 260.0297
* Mol weight: 260.14

## Reactions
* ATP + D-Allose <=> ADP + D-Allose 6-phosphate (R03576, EC 2.7.1.55)
* D-Allose 6-phosphate <=> D-Allulose 6-phosphate (R09030, EC 5.3.1.6)

## Pathways
* Fructose and mannose metabolism (map00051)
* Metabolic pathways (map01100)
* Microbial metabolism in diverse environments (map01120)

## Cross-references
* PubChem: 5878
* ChEBI: 17942
* PDB-CCD: A6P[PDBj]
* NIKKAJI: J2.740.279H
